Category: HIGD;Unknown_function
Organism: Homo sapiens
Source: Almen2009, classes

Members (5):
HIGD1A, HIGD1B, HIGD1C, HIGD2A, HIGD2B